# CRISPR-associated protein Csd1
KEGG ortholog K19117
Symbol: csd1, cas8c

## Functional classification
  KEGG Orthology (KO) > Brite Hierarchies > Protein families: signaling and cellular processes > Prokaryotic defense system
  Prokaryotic defense system > CRISPR-Cas system > Type I CRISPR-Cas system > Subtype I-C factors

## References
  Punetha A et al. Active site plasticity enables metal-dependent tuning of Cas5d nuclease activity in CRISPR-Cas type I-C system. Nucleic Acids Res 42:3846-56 (2014) doi:10.1093/nar/gkt1335
